# NEMHAUSER_BL_IAA-AUXIN-TREATMENT_UP

Organism: Arabidopsis thaliana
Source: PlantGSEA

Up-regulated by Fold-change of BL following exposure to BL or IAA (auxin) treatment (Table 1 PubmedID:15328536)

Genes (339):
OCT3, CMPG1, TCH4, AT2G32560, AT1G50890, RMA2, LRX2, AT1G04430, AT1G54740, DIC2, GAE1, sks3, AT3G61550, AT1G45688, MIOX2, XT1, OPR2, SAUR63, AT1G67470, AT3G16700, CASP5, AT4G27720, AT1G12460, ACT11, AGP18,
AT5G24580, SETH3, AT5G24570, KCS1, CER2, AT1G69890, ESE3, AT2G19780, OCT6, EXPA5, RGL1, FLA18, AT4G18970, SAUR15, AT5G20110, NAP, GT18, BZR1, AT1G61170, EXLA3, AT2G18010, RABA5E, AT5G22920, EXLA1, AT2G34300,
AT5G14730, AT1G64330, LUP1, AT1G03590, RGF6, GDPD2, NDL3, DFL2, AT2G35880, TSD2, SHV3, AT1G04680, NLA, AT4G37240, TCH2, AT1G30690, AT3G02070, AT5G25240, AT4G19420, SUT2, AT1G61260, AT1G05575, AT5G65610, ZF14, KICP-02,
AT2G38480, AT3G47570, MYB66, CYP72C1, GALS2, XTH18, GAUT15, SFH3, GK-1, AT3G05900, KCS20, AIF1, AT5G11070, AT1G61667, AT5G06700, LTPG2, RALFL33, APS3, ENODL8, AT1G32920, SAUR27, PA2, AT1G59710, GPAT3, AT5G64780,
AT1G12500, AT3G55840, CSLB04, GH3.4, AT1G29460, iqd2, ATCSLB05, AT1G07650, AGP4, AT1G72790, AT1G61890, AT2G24300, PFA-DSP1, AT2G31730, GAE6, AT4G39840, MSS3, SRF6, AT1G54120, AT3G28270, AT2G36220, MYB30, NDL1, HB28, AT3G57780,
MEE47, BEE3, AT1G19380, SLAH2, sks17, SAUR9, KCS9, AT2G47440, AT2G14900, AT4G25260, AT4G38840, ACS6, AT4G38860, KCS3, AT3G50560, FLA9, APT5, EXL3, ILL6, GALS1, AT2G34930, AT2G44500, AT1G04040, AT5G51190, DREB26,
AT1G29490, BME3, DRT100, HHP1, LLG1, PERK15, AT5G03120, AT4G16563, CRK10, AT5G47540, AT2G34510, SAUR28, AT1G68410, BEE1, MSRB9, FLA16, AT3G07010, AT5G41900, AT1G29500, AT1G35180, WAG2, AT2G30930, sks5, AT3G57450, AT5G44060,
YUC3, MAKR3, OFP16, AT5G01710, GATL6, AT3G04210, CYP718, CCR1, AT2G21220, CML42, BZIP61, AT3G49220, AT1G01540, AT5G61520, AT5G19240, AGP7, HSP70, CLC-A, GPDHC1, DGK7, FLA2, AT1G65490, AT4G03140, HMT-1, LRX3,
AT2G21200, CGR3, AT4G28780, AT3G54510, SHY2, AT5G44050, AT2G41640, UMAMIT4, AT3G50570, IAA6, AT1G29450, XTH16, AT3G22540, PATL2, AT5G13400, XTH8, LGT9, AT3G54000, CESA5, BAS1, AT3G07470, AT4G31000, PTI1-4, AT1G11410, CDI,
BGAL10, EXO, SPL13A, CYP94C1, MIOX4, AT2G01300, PDE331, MYB50, CRK42, AT1G29430, AT1G56720, AT2G44230, AT1G01130, MAPKKK19, AT4G35320, THE1, AT1G64380, AT1G17620, AT1G29660, F8H, AT3G05320, AT1G29670, NKS1, ASG1, AT5G50335,
AT5G63180, AT2G19460, AT3G50650, AT5G47550, WRKY18, AT5G01015, AT1G80280, AT5G60270, AGP15, CRK21, AT2G41820, AT3G06990, AOP1, AT4G32350, XTH19, CESA6, MYB6, AT3G23750, EXL5, AT4G09890, PRA1.B6, CER3, AT5G44680, SIS, AT5G62730,
AT3G45230, AT5G25170, DCF, AT5G59000, GATL10, AT2G02170, AT2G41090, AT3G06770, AGP17, ACHT5, AT3G07000, LNG2, AT5G61570, RBL7, CYCP4;1, AT5G16590, HB33, RAB8C, AT4G34770, AtHB23, CSLA14, AT3G05150, AT3G06450, AT3G59350, AT5G11000,
XERICO, PHI-1, ERD3, EXLA2, AT3G22060, AT1G10740, RALFL22, NAC096, XTR6, AT3G29410, AT3G50140, AT5G63410, AT1G03457, BDG1, PKS4, PP2-A14, ERD5, FAH1, TUB8, AT1G27210, ENODL17, XTH33, AT5G45670, ADS4, AT1G61350,
AT2G25200, AtIPCS2, GTL1, RGF9, AT3G28200, CYP86A2, MYB40, AT1G21830, AT5G02890, PPa4, AT2G38610, ZFP8, XTH17, AGP9

Collection: Literature
